Drug: Tolu balsam (USP)
KEGG drug D06188
Also called: Tolu balsam oil

Properties
Source: Myroxylon balsamum

Efficacy
Food additive

Classification
Crude drugs > Dicot plants: rosids > Fabaceae (pea family)

Cross-references
CAS: 8024-03-1
PubChem: 47207846
